Left side:
- 2'-deamino-2'-hydroxyparomamine [2'-deamino-2'-hydroxyparomamine(2+)]: CHEBI:65071; formula C12H26N2O8, charge 2; SMILES [NH3+][C@@H]1C[C@H]([NH3+])[C@@H](O[C@H]2O[C@H](CO)[C@@H](O)[C@H](O)[C@H]2O)[C@H](O)[C@H]1O
- UDP-alpha-D-glucose [UDP-α-D-glucose(2−)]: CHEBI:58885; formula C15H22N2O17P2, charge -2; SMILES O=c1ccn([C@@H]2O[C@H](COP(=O)([O-])OP(=O)([O-])O[C@H]3O[C@H](CO)[C@@H](O)[C@H](O)[C@H]3O)[C@@H](O)[C@H]2O)c(=O)[nH]1
Right side:
- 3''-deamino-3''-hydroxykanamycin X [3''-deamino-3''-hydroxykanamycin X(2+)]: CHEBI:72946; formula C18H36N2O13, charge 2; SMILES [NH3+][C@@H]1C[C@H]([NH3+])[C@@H](O[C@H]2O[C@H](CO)[C@@H](O)[C@H](O)[C@H]2O)[C@H](O)[C@H]1O[C@H]1O[C@H](CO)[C@@H](O)[C@H](O)[C@H]1O
- UDP [UDP(3−)]: CHEBI:58223; formula C9H11N2O12P2, charge -3; SMILES O=c1ccn([C@@H]2O[C@H](COP(=O)([O-])OP(=O)([O-])[O-])[C@@H](O)[C@H]2O)c(=O)[nH]1
- H(+) [hydron]: CHEBI:15378; formula H, charge 1; SMILES [H+]
Reaction SMILES (left to right): [NH3+][C@@H]1C[C@H]([NH3+])[C@@H](O[C@H]2O[C@H](CO)[C@@H](O)[C@H](O)[C@H]2O)[C@H](O)[C@H]1O.O=C1C=CN([C@@H]2O[C@H](COP(=O)([O-])OP(=O)([O-])O[C@H]3O[C@H](CO)[C@@H](O)[C@H](O)[C@H]3O)[C@@H](O)[C@H]2O)C(=O)N1>>[NH3+][C@@H]1C[C@H]([NH3+])[C@@H](O[C@H]2O[C@H](CO)[C@@H](O)[C@H](O)[C@H]2O)[C@H](O)[C@H]1O[C@H]1O[C@H](CO)[C@@H](O)[C@H](O)[C@H]1O.O=C1C=CN([C@@H]2O[C@H](COP(=O)([O-])OP(=O)([O-])[O-])[C@@H](O)[C@H]2O)C(=O)N1.[H+]
Status: approved, chemically balanced.

Literature: PMID:21983602

These participants make up RHEA:35931: 2'-deamino-2'-hydroxyparomamine + UDP-alpha-D-glucose = 3''-deamino-3''-hydroxykanamycin X + UDP + H(+)
